LuxR family transcriptional regulator, quorum-sensing system regulator LasR
KEGG ortholog K18304
Symbol: lasR

[Pathways]
Quorum sensing (map02024)
Biofilm formation - Pseudomonas aeruginosa (map02025)

[Modules]
Multidrug resistance, efflux pump MexPQ-OpmE (M00769)

[Functional classification]
KEGG Orthology (KO) > Brite Hierarchies > Protein families: genetic information processing > Transcription factors
KEGG Orthology (KO) > Brite Hierarchies > Protein families: signaling and cellular processes > Antimicrobial resistance genes
Transcription factors > Prokaryotic type > Helix-turn-helix > LuxR family
Antimicrobial resistance genes > Gene sets > Multipdrug resistance modules > Multidrug resistance, efflux pump MexPQ-OpmE

[Genes in model organisms]
Pseudomonas aeruginosa PAO1: lasR

[Cross-references]
COG: COG2771

[References]
Jimenez PN et al. The multiple signaling systems regulating virulence in Pseudomonas aeruginosa. Microbiol Mol Biol Rev 76:46-65 (2012) doi:10.1128/MMBR.05007-11
